Cytomegalovirus envelope glycoprotein UL130
KEGG ortholog K25799
Symbol: UL130

Functional classification
KEGG Orthology (KO) > Brite Hierarchies > Viral protein families > Viral proteins
Viral proteins > dsDNA viruses > Human cytomegalovirus (Human herpesvirus 5)
Virus entry [br03220.html] > Viral entry protein - human receptor protein interactions

References
Ryckman BJ et al. Characterization of the human cytomegalovirus gH/gL/UL128-131 complex that mediates entry into epithelial and endothelial cells. J Virol 82:60-70 (2008) PMID:17942555
